LINC01465 (Homo sapiens): relations recorded in Comparative Toxicogenomics Database

LINC01465 is affected by aflatoxin B1 [PMID 27153756]; benzo[a]pyrene [PMID 27901495]; clothianidin [PMID 31626844]; cyclosporin A [PMID 20106945]; valproic acid [PMID 28001369].